Benchmark of Data Processing Methods and Machine Learning Models for Gut Microbiome-Based Diagnosis of Inflammatory Bowel Disease
Benchmark of Data Processing Methods and Machine Learning Models for Gut Microbiome-Based Diagnosis of Inflammatory Bowel Disease. Ryszard Kubinski, et al. Front Genet. 2022;13:784397. PMC8895431, F1

Leave-one-dataset-out cross-validation pipeline. The experiments comprised three different stages to go from raw sequence files to the performance metrics. 1) Raw sequences were processed with Dada2 or Deblur and close-reference clustered into OTUs at 99% identity. The OTUs were classified to taxonomy at 99% confidence with a Naive Bayes classifier and used to infer functional profiles with PICRUSt2. 2) Generating predictions for the 15 iterations of our LODO cross validation consisted of all possible combinations of the listed feature selection method, normalization or transformation methods, batch effect correction methods, and models. 3) The average confusion matrix proportions across each iteration was used to generate the overall confusion matrix. The F1 Score and MCC were calculated using the proportions from the average confusion matrix. The descriptions of acronyms and abbreviations are the following: Clusters of Orthologous Groups of proteins (COG), Kyoto Encyclopedia of Genes and Genomes (KEGG) orthologs (KO), Enzyme Commission (EC), Pfam protein domain (PFAM), TIGR protein family (TIGRFAM) and MetaCyc pathways (pathway), centered log-ratio (CLR), isometric log-ratio (ILR), arcsine square root transformation (ARS), variance stabilizing transformation (VST), log transformation (LOG), total sum scaling (TSS), no normalization (NOT), Bernoulli Naive Bayes (BNB), logistic regression (LR), linear support vector machine (Linear SVC), random forest (RF), K nearest neighbours (KNN), radial support vector machine (Radial SVC), eXtreme Gradient Boosting (XGBoost), convolutional neural network (CNN), multilayer perceptron (MLP).
